A KEGG ortholog group

## Reactions catalysed
* 4-Amino-5-hydroxymethyl-2-methylpyrimidine diphosphate + 4-Methyl-5-(2-phosphooxyethyl)thiazole <=> Diphosphate + Thiamin monophosphate (R03223)
* ATP + 5-(2-Hydroxyethyl)-4-methylthiazole <=> ADP + 4-Methyl-5-(2-phosphooxyethyl)thiazole (R04448)
* 4-Amino-5-hydroxymethyl-2-methylpyrimidine diphosphate + 2-(2-Carboxy-4-methylthiazol-5-yl)ethyl phosphate <=> Thiamin monophosphate + Diphosphate + CO2 (R10712)

## Pathways
* Thiamine metabolism (map00730)
* Metabolic pathways (map01100)
* Biosynthesis of cofactors (map01240)

## Modules
* Thiamine biosynthesis, pyridoxal-5P => TMP/thiamine/TPP (M00898)

## Functional classification
* Enzymes > 2. Transferases > 2.5  Transferring alkyl or aryl groups, other than methyl groups > 2.5.1  Transferring alkyl or aryl groups, other than methyl groups (only sub-subclass identified to date) > 2.5.1.3  thiamine phosphate synthase
* Enzymes > 2. Transferases > 2.7  Transferring phosphorus-containing groups > 2.7.1  Phosphotransferases with an alcohol group as acceptor > 2.7.1.50  hydroxyethylthiazole kinase

This ortholog is thiamine-phosphate diphosphorylase / hydroxyethylthiazole kinase.
KEGG ortholog K14154
Symbol: THI6
EC: 2.5.1.3, 2.7.1.50

## Genes in model organisms
* Saccharomyces cerevisiae (budding yeast): THI6
* Schizosaccharomyces pombe (fission yeast): thi4

## Cross-references
* COG: COG0352 COG2145
* GO: 0004789 0004417

## References
* Nosaka K et al. Isolation and characterization of the THI6 gene encoding a bifunctional thiamin-phosphate pyrophosphorylase/hydroxyethylthiazole kinase from Saccharomyces cerevisiae. J Biol Chem 269:30510-6 (1994) PMID:7982968
